Organisms with evidence: Homo sapiens
Source: MetaCyc

Reactions in order:
1. β-D-fructofuranose 6-phosphate + ATP => H+ + β-D-fructose 2,6-bisphosphate + ADP (EC 2.7.1.105)
   enzyme: fructose-6P, 2 kinase [Homo sapiens], encoded by PFKFB4 (Q16877), PFKFB2 (O60825), PFKFB1 (P16118), PFKFB3 (Q16875)
   follows step 2
2. H2O + β-D-fructose 2,6-bisphosphate => phosphate + β-D-fructofuranose 6-phosphate (EC 3.1.3.46)
   enzyme: fructose-2,6-bisphosphatase [Homo sapiens], encoded by PFKFB4 (Q16877), PFKFB2 (O60825), PFKFB3 (Q16875), TIGAR (Q9NQ88)
   enzyme: fructose-2,6-bisphosphatase [Homo sapiens], encoded by PFKFB1 (P16118); inhibited by β-D-fructofuranose 6-phosphate (noncompetitive)

Genes (5): PFKFB4, PFKFB2, PFKFB1, PFKFB3, TIGAR

The pathway described above is: fructose 2,6-bisphosphate biosynthesis

Identifier: PWY66-423
Pathway class: Metabolic Regulator Biosynthesis
Expected taxonomic range: Eukaryota
